Pathway figure: Smad-dependent/independent transforming growth factor-beta signaling pathways
Paper: Cardiac fibrosis: new insights into the pathogenesis. Zhen-Guo Ma, et al. Int J Biol Sci. 2018;14(12):1645-1657. PMC6216032, F4
Possible Homo sapiens genes, matched automatically to the figure's text: RHOA, TF, ATF3

Caption: Transforming growth factor-β (TGF-β) signaling pathway through Smad-dependent and Smad-independent pathways. TGF-β induced the translocation of Smad2 and Smad3 complex into nucleus to amplify the fibrotic response. Apart from this, MAPK, AKT and AMPK were also activated during fibrotic response.
